Salmeterol Xinafoate
Mus musculus, Comparative Toxicogenomics Database, MeSH D000068299

Salmeterol Xinafoate results in increased expression of mRNA:
- Nr4a3, Sik1 (PMID 34601065)
- Ppargc1a (PMID 17446185)

Interactions in context:
- Salmeterol Xinafoate binds to and results in increased activity of ADRB2 protein (PMID 20061444)
- Budesonide inhibits the reaction [[TNF protein co-treated with IL1B protein] results in decreased susceptibility to Salmeterol Xinafoate] (PMID 20061444)
- [TNF protein co-treated with IL1B protein] results in decreased susceptibility to Salmeterol Xinafoate (PMID 20061444)
